GAGE12F (Homo sapiens): relations recorded in Comparative Toxicogenomics Database

GAGE12F is affected by benzo[a]pyrene [PMID 30157460].